aminophenyl fluorescein
Rattus norvegicus, Comparative Toxicogenomics Database, MeSH C508569

Interactions in context:
- aminophenyl fluorescein inhibits the reaction [alpha-Amino-3-hydroxy-5-methyl-4-isoxazolepropionic Acid results in decreased expression of TH protein] (PMID 36775207)
